Thomas2014 - The effect of aspirin resistance on platelet metabolism (constraint-based modelling) (BioModels MODEL1401290000): Intracellular Constraint
Organism: an unnamed organism
17 reactions.

reaction | equation | compartment | EC | gene rule | PMID
DM atp c | H2O cytosol + ATP cytosol ⇌ Phosphate cytosol + ADP cytosol + H+ cytosol | cytosol | - | - | -
Boundary reactions, cytosol, both ways: Xanthine cytosol; 12 hydroxy arachidonic acid cytosol; 15-Hydroperoxyeicosatetraenoic acid cytosol; 4-Methyl-2-oxopentanoate cytosol; 5-Methoxyindoleacetate cytosol; Calcium cytosol; Homovanillate cytosol; Indole-3-acetate cytosol; L-Malate cytosol; Sodium cytosol; Thromboxane B2 cytosol; Ethanolamine cytosol; Tyr-194 of apo-glycogenin protein (primer for glycogen synthesis) cytosol; 1-alkyl 2-acteylglycerol 3-phosphocholine (homo sapiens) cytosol; glycogen, structure 3 (glycogenin-7[1,4-Glc]) cytosol; ADP cytosol.